L-tryptophan degradation XI (mammalian, via kynurenine) (MetaCyc pathway; reactions matched in BKMS-react)

1. L-tryptophan + O2 = N-formyl-L-kynurenine
   enzyme: tryptophan 2,3-dioxygenase (EC 1.13.11.11) [Homo sapiens TDO2; Mus musculus Tdo2]; peptide-tryptophan 2,3-dioxygenase (EC 1.13.11.26); indoleamine 2,3-dioxygenase (EC 1.13.11.52) [Homo sapiens IDO1; Mus musculus Ido1; Saccharomyces cerevisiae S288C BNA2]
   note: natural substrates
   ids: KEGG R00678; MetaCyc RXN-8665; SABIO-RK 1058,1060; BRENDA BR37070,BS380639
2. kynurenate + reduced acceptor + O2 = 7,8-dihydro-7,8-dihydroxykynurenate + acceptor
   enzyme: kynurenine 7,8-hydroxylase (EC 1.14.99.2)
   note: natural substrates, generic
   ids: KEGG R03441; MetaCyc KYNURENINE-78-HYDROXYLASE-RXN; BRENDA BR37184
3. L-kynurenine + 2-oxoglutarate = 4-(2-aminophenyl)-2,4-dioxobutanoate + L-glutamate
   enzyme: kynurenine-oxoglutarate transaminase (EC 2.6.1.7) [Homo sapiens AADAT, GOT2, KYAT1, KYAT3; Mus musculus Aadat, Got2, Kyat1, Kyat3; Saccharomyces cerevisiae S288C ARO9, BNA3]; cysteine-conjugate transaminase (EC 2.6.1.75)
   note: the first step of two-step reaction (see R12688, R01956+R03445); natural substrates
   ids: KEGG R01956; MetaCyc 2.6.1.7-RXN; SABIO-RK 2003; BRENDA BR47389
4. 3-Hydroxy-L-kynurenine + 2-Oxoglutarate <=> 4-(2-Amino-3-hydroxyphenyl)-2,4-dioxobutanoate + L-Glutamate
   enzyme: kynurenine-oxoglutarate transaminase (EC 2.6.1.7) [Homo sapiens AADAT, GOT2, KYAT1, KYAT3; Mus musculus Aadat, Got2, Kyat1, Kyat3; Saccharomyces cerevisiae S288C ARO9, BNA3]; no enzyme assigned
   note: the first step of two-step reaction (see R04171+R03954); natural substrates
   ids: KEGG R04171; MetaCyc RXN-10721; SABIO-RK 12045
5. Xanthurenic acid + H2O <=> 4-(2-Amino-3-hydroxyphenyl)-2,4-dioxobutanoate
   enzyme:  (EC SPONTANEOUS); kynurenine-glyoxylate transaminase (EC 2.6.1.63) [Homo sapiens AADAT, KYAT3; Mus musculus Aadat, Kyat3]; kynurenine-oxoglutarate transaminase (EC 2.6.1.7) [Homo sapiens AADAT, GOT2, KYAT1, KYAT3; Mus musculus Aadat, Got2, Kyat1, Kyat3; Saccharomyces cerevisiae S288C ARO9, BNA3]
   note: spontaneous   the second step of two-step reaction (see R04171+R03954 / R12693, R12694+R03954); From the comments for EC 2.6.1.7:  The product 4-(2-aminophenyl)-2,4-dioxobutanoate is converted into kynurenate by a spontaneous reaction.  This reaction is by analogy (see KEGG reaction R03954).; natural substrates
   ids: KEGG R03954; MetaCyc RXN-10722
6. 2-Aminomuconate semialdehyde <=> Picolinic acid + H2O
   enzyme:  (EC SPONTANEOUS)
   note: natural substrates
   ids: MetaCyc RXN-10723
7. 5-(2'-Formylethyl)-4,6-dihydroxypicolinate + CO2 <=> 5-(3'-Carboxy-3'-oxopropyl)-4,6-dihydroxypicolinate
   enzyme:  (EC 4.1.1); no enzyme assigned
   note: natural substrates
   ids: KEGG R04918; MetaCyc RXN-22057
8. 5-(2'-Formylethyl)-4,6-dihydroxypicolinate + NADP+ + H2O <=> 5-(2'-Carboxyethyl)-4,6-dihydroxypicolinate + NADPH + H+
   enzyme:  (EC 1.2.1)
   note: see R04916 (NADH); natural substrates
   ids: KEGG R04917; MetaCyc RXN-22058
9. 5-(3-carboxy-3-oxopropyl)-4,6-dihydroxypyridine-2-carboxylate + oxidized electron carrier = 5-(3-carboxy-3-oxopropenyl)-4,6-dihydroxypyridine-2-carboxylate + reduced two electron carrier
   enzyme:  (EC 1.3.1)
   note: natural substrates, generic
   ids: MetaCyc RXN-22056
10. N-formyl-L-kynurenine + H2O = formate + L-kynurenine
   enzyme: arylformamidase (EC 3.5.1.9) [Homo sapiens AFMID; Mus musculus Afmid; Saccharomyces cerevisiae S288C BNA7]
   note: natural substrates
   ids: KEGG R01959; MetaCyc ARYLFORMAMIDASE-RXN; SABIO-RK 2006; BRENDA BR22715
11. 7,8-dihydro-7,8-dihydroxykynurenate + NAD+ = 7,8-dihydroxykynurenate + NADH + H+
   enzyme: kynurenate-7,8-dihydrodiol dehydrogenase (EC 1.3.1.18)
   note: natural substrates
   ids: KEGG R03251; MetaCyc 1.3.1.18-RXN; BRENDA BR36803
12. 4-(2-aminophenyl)-2,4-dioxobutanoate = kynurenate + H2O + H+
   enzyme:  (EC SPONTANEOUS); spontaneous reaction (EC 0.0.0.0); kynurenine-glyoxylate transaminase (EC 2.6.1.63) [Homo sapiens AADAT, KYAT3; Mus musculus Aadat, Kyat3]; kynurenine-oxoglutarate transaminase (EC 2.6.1.7) [Homo sapiens AADAT, GOT2, KYAT1, KYAT3; Mus musculus Aadat, Got2, Kyat1, Kyat3; Saccharomyces cerevisiae S288C ARO9, BNA3]
   note: spontaneous   the second step of two-step reaction (see R12688, R01956+R03445 / R12692, R01957+R03445); From the comments for EC 2.6.1.7:  The product 4-(2-aminophenyl)-2,4-dioxobutanoate is converted into kynurenate by a spontaneous reaction.; natural substrates
   ids: KEGG R03445; MetaCyc RXN-10720; BRENDA BR52896
13. L-kynurenine + H2O = anthranilate + L-alanine
   enzyme: kynureninase (EC 3.7.1.3) [Homo sapiens KYNU; Mus musculus Kynu; Saccharomyces cerevisiae S288C BNA5]
   note: natural substrates
   ids: KEGG R00987; MetaCyc KYNURENINASE-RXN; SABIO-RK 1281; BRENDA BR29549
14. L-kynurenine + NADPH + H+ + O2 = 3-hydroxy-L-kynurenine + NADP+ + H2O
   enzyme: kynurenine 3-monooxygenase (EC 1.14.13.9) [Homo sapiens KMO; Mus musculus Kmo; Saccharomyces cerevisiae S288C BNA4]
   note: natural substrates
   ids: KEGG R01960; MetaCyc KYNURENINE-3-MONOOXYGENASE-RXN; SABIO-RK 2007; BRENDA BR33724,BS386517
15. 7,8-dihydroxykynurenate + O2 = 5-(3-carboxy-3-oxopropenyl)-4,6-dihydroxypyridine-2-carboxylate
   enzyme: 7,8-dihydroxykynurenate 8,8a-dioxygenase (EC 1.13.11.10)
   note: natural substrates
   ids: KEGG R03253; MetaCyc 1.13.11.10-RXN; BRENDA BR37126
16. 3-hydroxy-L-kynurenine + H2O = 3-hydroxyanthranilate + L-alanine
   enzyme: kynureninase (EC 3.7.1.3) [Homo sapiens KYNU; Mus musculus Kynu; Saccharomyces cerevisiae S288C BNA5]
   note: natural substrates
   ids: KEGG R02668; MetaCyc 3-HYDROXY-KYNURENINASE-RXN; SABIO-RK 12038,2564; BRENDA BS190196
17. 3-hydroxyanthranilate + O2 = 2-amino-3-carboxymuconate semialdehyde
   enzyme: 3-hydroxyanthranilate 3,4-dioxygenase (EC 1.13.11.6) [Homo sapiens HAAO; Mus musculus Haao; Saccharomyces cerevisiae S288C BNA1]
   note: natural substrates
   ids: KEGG R02665; MetaCyc 1.13.11.6-RXN; SABIO-RK 2561; BRENDA BR40468
Gene names in square brackets are Swiss-Prot proteins with that EC number.